Betaine biosynthesis via choline pathway in Hordeum vulgare (Barley)

Class: Amine and polyamine biosynthesis

Sub-pathway: betaine from betaine aldehyde
Step 1 of 1: Betaine aldehyde dehydrogenase, UniProt Q40024, EC 1.2.1.8
  betaine aldehyde + NAD(+) + H2O = glycine betaine + NADH + 2 H(+) [RHEA:15305]
  Location: Peroxisome
